Organism: Homo sapiens

Ligands in cell-cell communication lists:
- GMFB (Glia maturation factor beta): listed by Qiao 2014

Receptor: TUBB3
Protein name: Tubulin beta-3 chain